Olfr544 (MGI:MGI:3030378)
Organism: Mus musculus
Type: Gene Ontology causal activity model

Annotated activities:
- Or55b4 acts causally upstream of or within G protein-coupled receptor signaling pathway [PMID 14611657]
- Or55b4 acts causally upstream of or within sensory perception of smell [PMID 14611657]
- Or55b4 has olfactory receptor activity [PMID 14611657]
Other statements:
- Or55b4 (located in membrane) [PMID 14611657]